One subsystem of hp26695 (BioModels MODEL2404260001), a genome-scale metabolic model of an unnamed organism: 1 reaction and 1 gene.
The model assigns no subsystems; reactions are grouped by the KEGG pathway of their KEGG reaction, so a group may be only a fragment of its pathway.

1. tRNA isopentenyltransferase, EC 2.5.1.75
   tRNA adenine + Dimethylallyl diphosphate -> Diphosphate + tRNA containing 6-isopentenyladenosine  (cytosol)
   Genes: miaA [HP1415]
   KEGG R01122

Subsystem: Zeatin biosynthesis